Reactions and enzymes of one metabolic pathway
1. L-leucine + 2-oxoglutarate = 4-methyl-2-oxopentanoate + L-glutamate
   enzyme: aspartate transaminase (EC 2.6.1.1) [Homo sapiens GOT1L1, GOT1, GOT2; Mus musculus Got1l1, Got1, Got2; Saccharomyces cerevisiae S288C AAT2, AAT1; Escherichia coli K-12 aspC; Arabidopsis thaliana ASP1, ASP2, ASP3, ASP4, ASP5, PAT; Bacillus subtilis subsp. subtilis str. 168 aspB, yhdR]; alanine transaminase (EC 2.6.1.2) [Homo sapiens GPT, GPT2; Mus musculus Gpt, Gpt2; Saccharomyces cerevisiae S288C ALT1; Escherichia coli K-12 alaA, alaC; Arabidopsis thaliana ALAAT1, ALAAT2, GGAT1, GGAT2]; 2-aminoadipate transaminase (EC 2.6.1.39) [Homo sapiens AADAT; Mus musculus Aadat; Saccharomyces cerevisiae S288C ARO8]; branched-chain-amino-acid transaminase (EC 2.6.1.42) [Homo sapiens BCAT1, BCAT2; Mus musculus Bcat1, Bcat2; Saccharomyces cerevisiae S288C BAT1, BAT2; Escherichia coli K-12 ilvE; Arabidopsis thaliana BCAT1, BCAT2, BCAT3, BCAT5, BCAT6; Bacillus subtilis subsp. subtilis str. 168 ilvE, ilvK]; tyrosine transaminase (EC 2.6.1.5) [Homo sapiens TAT; Mus musculus Tat; Arabidopsis thaliana ISS1, TAT]; aromatic-amino-acid transaminase (EC 2.6.1.57) [Saccharomyces cerevisiae S288C ARO8, ARO9; Escherichia coli K-12 tyrB]; leucine transaminase (EC 2.6.1.6); 2-aminohexanoate transaminase (EC 2.6.1.67); methionine transaminase (EC 2.6.1.88) [Escherichia coli K-12 ybdL; Arabidopsis thaliana BCAT3, BCAT4, ISS1]; histidinol-phosphate transaminase (EC 2.6.1.9) [Saccharomyces cerevisiae S288C HIS5; Escherichia coli K-12 hisC; Arabidopsis thaliana HISN6A, HISN6B; Bacillus subtilis subsp. subtilis str. 168 hisC]
   note: natural substrates
   ids: KEGG R01090; MetaCyc BRANCHED-CHAINAMINOTRANSFERLEU-RXN; SABIO-RK 1352; BRENDA BR47691
2. L-Leucine + 2 Oxygen + 2 NADPH + 2 H+ <=> 3-Methylbutyraldehyde oxime + 3 H2O + 2 NADP+ + CO2
   enzyme:  (EC 1.14.13)
   note: multi-step reaction (similar to R10671, R00730+R04460+R07190); natural substrates, multi-step reaction
   ids: KEGG R08664
3. L-isoleucine + 2-oxoglutarate = 3-methyl-2-oxopentanoate + L-glutamate
   enzyme: branched-chain-amino-acid transaminase (EC 2.6.1.42) [Homo sapiens BCAT1, BCAT2; Mus musculus Bcat1, Bcat2; Saccharomyces cerevisiae S288C BAT1, BAT2; Escherichia coli K-12 ilvE; Arabidopsis thaliana BCAT1, BCAT2, BCAT3, BCAT5, BCAT6; Bacillus subtilis subsp. subtilis str. 168 ilvE, ilvK]; 2-aminohexanoate transaminase (EC 2.6.1.67); (R)-amine:2-oxo acid transaminase (EC 2.6.1.B21)
   note: Also acts on L-leucine and L-valine.; natural substrates
   ids: KEGG R02199; MetaCyc BRANCHED-CHAINAMINOTRANSFERILEU-RXN; SABIO-RK 2171,9086; BRENDA BS356522,BS452227
4. L-valine + 2-oxoglutarate = 3-methyl-2-oxobutanoate + L-glutamate
   enzyme: 2-aminoadipate transaminase (EC 2.6.1.39) [Homo sapiens AADAT; Mus musculus Aadat; Saccharomyces cerevisiae S288C ARO8]; branched-chain-amino-acid transaminase (EC 2.6.1.42) [Homo sapiens BCAT1, BCAT2; Mus musculus Bcat1, Bcat2; Saccharomyces cerevisiae S288C BAT1, BAT2; Escherichia coli K-12 ilvE; Arabidopsis thaliana BCAT1, BCAT2, BCAT3, BCAT5, BCAT6; Bacillus subtilis subsp. subtilis str. 168 ilvE, ilvK]; leucine transaminase (EC 2.6.1.6); valine-pyruvate transaminase (EC 2.6.1.66) [Escherichia coli K-12 avtA]; (R)-amine:2-oxo acid transaminase (EC 2.6.1.B21)
   note: Also acts on L-isoleucine and L-leucine.; natural substrates
   ids: KEGG R01214; MetaCyc BRANCHED-CHAINAMINOTRANSFERVAL-RXN; SABIO-RK 1446; BRENDA BS356553
5. UDP-alpha-D-glucose + (E)-2-(1H-indol-3-yl)-1-thioacetohydroximate = UDP + desulfoglucobrassicin
   enzyme: N-hydroxythioamide S-beta-glucosyltransferase (EC 2.4.1.195) [Arabidopsis thaliana UGT74B1]
   note: natural substrates
   ids: KEGG R08164; MetaCyc RXN-1442; BRENDA BR52366
6. UDP-alpha-D-glucose + (Z)-2-phenyl-1-thioacetohydroximate = UDP + desulfoglucotropeolin
   enzyme: N-hydroxythioamide S-beta-glucosyltransferase (EC 2.4.1.195) [Arabidopsis thaliana UGT74B1]
   note: natural substrates
   ids: KEGG R03213; MetaCyc 2.4.1.195-RXN; SABIO-RK 3040; BRENDA BR48049
7. L-valine + 2 [reduced NADPH-hemoprotein reductase] + 2 O2 = (E)-2-methylpropanal oxime + 2 [oxidized NADPH-hemoprotein reductase] + CO2 + 3 H2O
   enzyme: valine N-monooxygenase (EC 1.14.14.38)
   note: three-step reaction (see R10031+R10032+R10033)   The enzyme can also accept L-isoleucine as substrate, with a lower activity.(1.14.14.39)   3step reaction (similar to R00730+R04460+R07190); natural substrates, generic, protein
   ids: KEGG R08663; BRENDA BR49380
8. 3'-phosphoadenylyl sulfate + desulfoglucotropeolin = adenosine 3',5'-bisphosphate + glucotropeolin
   enzyme: aromatic desulfoglucosinolate sulfotransferase (EC 2.8.2.24) [Arabidopsis thaliana SOT16]; aliphatic desulfoglucosinolate sulfotransferase (EC 2.8.2.38) [Arabidopsis thaliana SOT17, SOT18]
   note: natural substrates
   ids: KEGG R03214; MetaCyc RXN-4606; BRENDA BR47919,BS358758
9. 3'-phosphoadenylyl sulfate + desulfo-p-hydroxy-benzylglucosinolate = adenosine 3',5'-bisphosphate + p-hydroxy-benzylglucosinolate
   enzyme:  (EC 2.8.2); aromatic desulfoglucosinolate sulfotransferase (EC 2.8.2.24) [Arabidopsis thaliana SOT16]
   note: natural substrates
   ids: KEGG R08662; MetaCyc RXN-18762; BRENDA BS358759
10. 3'-phosphoadenylyl sulfate + desulfo-3-methylthiopropyl glucosinolate = adenosine-3',5'-bisphosphate + 3-methylthiopropyl glucosinolate
   enzyme:  (EC 2.8.2); aliphatic desulfoglucosinolate sulfotransferase (EC 2.8.2.38) [Arabidopsis thaliana SOT17, SOT18]
   note: natural substrates
   ids: KEGG R08669; MetaCyc RXN-2209; BRENDA BS407933,BS458961
11. 3'-phosphoadenylyl sulfate + desulfo-4-methylthiobutyl glucosinolate = adenosine-3',5'-bisphosphate + 4-methylthiobutyl glucosinolate
   enzyme:  (EC 2.8.2); aliphatic desulfoglucosinolate sulfotransferase (EC 2.8.2.38) [Arabidopsis thaliana SOT17, SOT18]
   note: natural substrates
   ids: KEGG R08671; MetaCyc RXNQT-4329; BRENDA BS407934
12. 3'-phosphoadenylyl sulfate + desulfo-indol-3-yl-methyl glucosinolate = adenosine-3',5'-bisphosphate + indol-3-yl-methyl glucosinolate
   enzyme: aromatic desulfoglucosinolate sulfotransferase (EC 2.8.2.24) [Arabidopsis thaliana SOT16]; aliphatic desulfoglucosinolate sulfotransferase (EC 2.8.2.38) [Arabidopsis thaliana SOT17, SOT18]
   note: natural substrates
   ids: KEGG R08167; MetaCyc RXN-1443; BRENDA BR52177,BS407937
13. 2-oxo-4-methylthiobutanoate + acetyl-CoA + H2O = 2-(2'-methylthio)ethylmalate + CoA
   enzyme: methylthioalkylmalate synthase (EC 2.3.3.17) [Arabidopsis thaliana MAM1, MAM2, MAM3]
   note: natural substrates
   ids: KEGG R08619; MetaCyc RXN-2202; BRENDA BS438092
14. 5-methylthio-2-oxopentanoate + acetyl-CoA + H2O = 2-(3'-methylthiopropyl)malate + CoA
   enzyme: methylthioalkylmalate synthase (EC 2.3.3.17) [Arabidopsis thaliana MAM1, MAM2, MAM3]
   note: natural substrates
   ids: KEGG R08623; MetaCyc RXNQT-4163; BRENDA BS438895
15. 6-methylthio-2-oxohexanoate + acetyl-CoA + H2O = 2-(4-methylthiobutyl)malate + CoA
   enzyme: methylthioalkylmalate synthase (EC 2.3.3.17) [Arabidopsis thaliana MAM1, MAM2, MAM3]
   note: natural substrates
   ids: KEGG R08627; MetaCyc RXNQT-4166; BRENDA BS438966
16. 7-methylthio-2-oxoheptanoate + acetyl-CoA + H2O = 2-(5-methylthiopentyl)malate + CoA
   enzyme: methylthioalkylmalate synthase (EC 2.3.3.17) [Arabidopsis thaliana MAM1, MAM2, MAM3]
   note: natural substrates
   ids: KEGG R08631; MetaCyc RXNQT-4169; BRENDA BS438972
17. 8-methylthio-2-oxooctanoate + acetyl-CoA + H2O = 2-(6-methylthiohexyl)malate + CoA
   enzyme: methylthioalkylmalate synthase (EC 2.3.3.17) [Arabidopsis thaliana MAM1, MAM2, MAM3]
   note: natural substrates
   ids: KEGG R08640; MetaCyc RXNQT-4172; BRENDA BS438979
18. 9-methylthio-2-oxononanoate + acetyl-CoA + H2O = 2-(7-methylthiohepyl)malate + CoA
   enzyme: methylthioalkylmalate synthase (EC 2.3.3.17) [Arabidopsis thaliana MAM1, MAM2, MAM3]
   note: natural substrates
   ids: KEGG R08644; MetaCyc RXNQT-4175; BRENDA BS438985
19. L-tryptophan + 2 [reduced NADPH-hemoprotein reductase] + 2 O2 = (E)-indol-3-ylacetaldoxime + 2 [oxidized NADPH-hemoprotein reductase] + CO2 + 3 H2O
   enzyme: tryptophan N-monooxygenase (EC 1.14.14.156) [Arabidopsis thaliana CYP79B2, CYP79B3]
   note: three-step reaction (see R09583+R09584+R09585); natural substrates, generic, protein
   ids: KEGG R08160; BRENDA BR49593
20. L-homomethionine + 2 O2 + 2 [reduced NADPH-hemoprotein reductase] = 4-methylthiobutanaldoxime + CO2 + 3 H2O + 2 [oxidized NADPH-hemoprotein reductase]
   enzyme: homomethionine N-monooxygenase (EC 1.14.14.42) [Arabidopsis thaliana CYP79F1, CYP79F2]
   note: multi-step reaction (similar to R10671, R00730+R04460+R07190); natural substrates, multi-step reaction, generic, protein
   ids: KEGG R08665; BRENDA BR52625,BS438376
21. L-dihomomethionine + 2 O2 + 2 [reduced NADPH-hemoprotein reductase] = omega-(methylthio)-(E)-pentanaldehyde oxime + CO2 + 3 H2O + 2 [oxidized NADPH-hemoprotein reductase]
   enzyme: homomethionine N-monooxygenase (EC 1.14.14.42) [Arabidopsis thaliana CYP79F1, CYP79F2]
   note: multi-step reaction (similar to R10671, R00730+R04460+R07190); natural substrates, multi-step reaction, generic, protein
   ids: KEGG R08670; BRENDA BS438372
22. L-hexahomomethionine + 2 O2 + 2 [reduced NADPH-hemoprotein reductase] = 4-methylthiononanaldoxime + CO2 + 3 H2O + 2 [oxidized NADPH-hemoprotein reductase]
   enzyme: homomethionine N-monooxygenase (EC 1.14.14.42) [Arabidopsis thaliana CYP79F1, CYP79F2]
   note: multi-step reaction (similar to R10671, R00730+R04460+R07190); natural substrates, multi-step reaction, generic, protein
   ids: KEGG R08675; BRENDA BS438375
23. L-pentahomomethionine + 2 O2 + 2 [reduced NADPH-hemoprotein reductase] = 4-methylthiooctanaldoxime + CO2 + 3 H2O + 2 [oxidized NADPH-hemoprotein reductase]
   enzyme: homomethionine N-monooxygenase (EC 1.14.14.42) [Arabidopsis thaliana CYP79F1, CYP79F2]
   note: multi-step reaction (similar to R10671, R00730+R04460+R07190); natural substrates, multi-step reaction, generic, protein
   ids: KEGG R08674; BRENDA BS438382
24. L-tetrahomomethionine + 2 O2 + 2 [reduced NADPH-hemoprotein reductase] = 4-methylthioheptanaldoxime + CO2 + 3 H2O + 2 [oxidized NADPH-hemoprotein reductase]
   enzyme: homomethionine N-monooxygenase (EC 1.14.14.42) [Arabidopsis thaliana CYP79F1, CYP79F2]
   note: multi-step reaction (similar to R10671, R00730+R04460+R07190); natural substrates, multi-step reaction, generic, protein
   ids: KEGG R08673; BRENDA BS438386
25. L-methionine + a 2-oxo carboxylate = 4-(methylsulfanyl)-2-oxobutanoate + an L-amino acid
   enzyme: methionine transaminase (EC 2.6.1.88) [Escherichia coli K-12 ybdL; Arabidopsis thaliana BCAT3, BCAT4, ISS1]
   note: natural substrates
   ids: KEGG R08618; BRENDA BR49829
26. p-Hydroxyphenylacetothiohydroximate + UDP-glucose <=> p-Hydroxybenzyldesulphoglucosinolate + UDP
   enzyme: N-hydroxythioamide S-beta-glucosyltransferase (EC 2.4.1.195) [Arabidopsis thaliana UGT74B1]
   note: natural substrates
   ids: KEGG R08661; MetaCyc RXN-18761
27. 4-Methylthiobutylthiohydroximate + UDP-glucose <=> 3-Methylthiopropyl-desulfoglucosinolate + UDP
   enzyme: N-hydroxythioamide S-beta-glucosyltransferase (EC 2.4.1.195) [Arabidopsis thaliana UGT74B1]
   note: natural substrates
   ids: KEGG R08668; MetaCyc RXN-2208
28. S-(Hydroxyphenylacetothiohydroximoyl)-L-cysteine + H2O <=> p-Hydroxyphenylacetothiohydroximate + Pyruvate + Ammonia
   enzyme:  (EC 4.4.1); cysteine-S-conjugate beta-lyase (EC 4.4.1.13) [Homo sapiens KYAT1, KYAT3; Mus musculus Kyat1, Kyat3; Saccharomyces cerevisiae S288C IRC7, STR3; Escherichia coli K-12 malY, metC; Arabidopsis thaliana At3g57050; Bacillus subtilis subsp. subtilis str. 168 patB, metC]
   note: natural substrates
   ids: KEGG R08660; MetaCyc RXN-19596
29. 2-(2'-Methylthio)ethylmalic acid <=> 3-(2'-Methylthio)ethylmalic acid
   enzyme: 2-(omega-methylthio)alkylmalate dehydratase (EC 4.2.1.170) [Arabidopsis thaliana IIL1, SSU2, SSU3]
   note: two-step reaction (similar to R10170, R03968+R04001); natural substrates
   ids: KEGG R08620; MetaCyc RXN-2203
30. S-(Phenylacetothiohydroximoyl)-L-cysteine + H2O <=> Phenylacetothiohydroximate + Pyruvate + Ammonia
   enzyme:  (EC 4.4.1); cysteine-S-conjugate beta-lyase (EC 4.4.1.13) [Homo sapiens KYAT1, KYAT3; Mus musculus Kyat1, Kyat3; Saccharomyces cerevisiae S288C IRC7, STR3; Escherichia coli K-12 malY, metC; Arabidopsis thaliana At3g57050; Bacillus subtilis subsp. subtilis str. 168 patB, metC]
   note: natural substrates
   ids: KEGG R08654; MetaCyc RXN-8054
31. 2-(3'-Methylthio)propylmalic acid <=> 3-(3'-Methylthio)propylmalic acid
   enzyme: 2-(omega-methylthio)alkylmalate dehydratase (EC 4.2.1.170) [Arabidopsis thaliana IIL1, SSU2, SSU3]
   note: two-step reaction (similar to R10170, R03968+R04001); natural substrates
   ids: KEGG R08624; MetaCyc RXNQT-4164
32. 2-(4'-Methylthio)butylmalic acid <=> 3-(4'-Methylthio)butylmalic acid
   enzyme: 2-(omega-methylthio)alkylmalate dehydratase (EC 4.2.1.170) [Arabidopsis thaliana IIL1, SSU2, SSU3]
   note: two-step reaction (similar to R10170, R03968+R04001); natural substrates
   ids: KEGG R08628; MetaCyc RXNQT-4167
33. 2-(5'-Methylthio)pentylmalic acid <=> 3-(5'-Methylthio)pentylmalic acid
   enzyme: 2-(omega-methylthio)alkylmalate dehydratase (EC 4.2.1.170) [Arabidopsis thaliana IIL1, SSU2, SSU3]
   note: two-step reaction (similar to R10170, R03968+R04001); natural substrates
   ids: KEGG R08634; MetaCyc RXNQT-4170
34. 2-(6'-Methylthio)hexylmalic acid <=> 3-(6'-Methylthio)hexylmalic acid
   enzyme: 2-(omega-methylthio)alkylmalate dehydratase (EC 4.2.1.170) [Arabidopsis thaliana IIL1, SSU2, SSU3]
   note: two-step reaction (similar to R10170, R03968+R04001); natural substrates
   ids: KEGG R08641; MetaCyc RXNQT-4173
35. 2-(7'-Methylthio)heptylmalic acid <=> 3-(7'-Methylthio)heptylmalic acid
   enzyme: 2-(omega-methylthio)alkylmalate dehydratase (EC 4.2.1.170) [Arabidopsis thaliana IIL1, SSU2, SSU3]
   note: two-step reaction (similar to R10170, R03968+R04001); natural substrates
   ids: KEGG R08645; MetaCyc RXNQT-4176
36. Indole-3-acetaldehyde oxime + L-Cysteine + NADPH + Oxygen + H+ <=> S-(Indolylmethylthiohydroximoyl)-L-cysteine + NADP+ + 2 H2O
   enzyme: (methylsulfanyl)alkanaldoxime N-monooxygenase (EC 1.14.14.43) [Arabidopsis thaliana CYP83A1]; aromatic aldoxime N-monooxygenase (EC 1.14.14.45) [Arabidopsis thaliana CYP83B1]
   note: two-step reaction (see R08607+R08608); natural substrates
   ids: KEGG R08168; SABIO-RK 14613
37. 4-Methylthiobutanaldoxime + L-Cysteine + [Reduced NADPH---hemoprotein reductase] + Oxygen <=> S-(4-Methylthiobutylthiohydroximoyl)-L-cysteine + [Oxidized NADPH---hemoprotein reductase] + 2 H2O
   enzyme: (methylsulfanyl)alkanaldoxime N-monooxygenase (EC 1.14.14.43) [Arabidopsis thaliana CYP83A1]
   note: natural substrates, generic, protein
   ids: KEGG R08666
38. L-Homophenylalanine + 2 Oxygen + 2 NADPH + 2 H+ <=> 3-Phenylpropionaldoxim + 2 NADP+ + CO2 + 3 H2O
   enzyme:  (EC 1.14.13)
   note: multi-step reaction; natural substrates, multi-step reaction
   ids: KEGG R08655
39. Trihomomethionine + 2 [Reduced NADPH---hemoprotein reductase] + 2 Oxygen <=> 6-Methylthiohexanaldoxime + 2 [Oxidized NADPH---hemoprotein reductase] + CO2 + 3 H2O
   enzyme: homomethionine N-monooxygenase (EC 1.14.14.42) [Arabidopsis thaliana CYP79F1, CYP79F2]
   note: multi-step reaction (similar to R10671, R00730+R04460+R07190); natural substrates, multi-step reaction, generic, protein
   ids: KEGG R08672
40. 2-Oxo-5-methylthiopentanoic acid + L-Amino acid <=> Homomethionine + 2-Oxo acid
   enzyme:  (EC 2.6.1)
   note: BCAT3; natural substrates
   ids: KEGG R08622
41. 2-Oxo-6-methylthiohexanoic acid + L-Amino acid <=> Dihomomethionine + 2-Oxo acid
   enzyme:  (EC 2.6.1)
   note: BCAT3; natural substrates
   ids: KEGG R08626
42. 2-Oxo-7-methylthioheptanoic acid + L-Amino acid <=> Trihomomethionine + 2-Oxo acid
   enzyme:  (EC 2.6.1)
   note: natural substrates
   ids: KEGG R08630
43. 2-Oxo-8-methylthiooctanoic acid + L-Amino acid <=> Tetrahomomethionine + 2-Oxo acid
   enzyme:  (EC 2.6.1)
   note: natural substrates
   ids: KEGG R08638
44. 2-Oxo-9-methylthiononanoic acid + L-Amino acid <=> Pentahomomethionine + 2-Oxo acid
   enzyme:  (EC 2.6.1)
   note: natural substrates
   ids: KEGG R08643
45. 2-Oxo-10-methylthiodecanoic acid + L-Amino acid <=> Hexahomomethionine + 2-Oxo acid
   enzyme:  (EC 2.6.1)
   note: natural substrates
   ids: KEGG R08647
46. L-Phenylalanine <=> L-Homophenylalanine
   enzyme: no enzyme assigned
   note: incomplete reaction   multi-step reaction (see R10499+R10500+R10501+R10502+R10503)   side chain-elongationed; natural substrates, multi-step reaction
   ids: KEGG R08690
47. 3-(2'-Methylthio)ethylmalic acid + NAD+ <=> 2-Oxo-5-methylthiopentanoic acid + CO2 + NADH + H+
   enzyme:  (EC 1.1.1)
   note: two-step reaction (similar to R10052, R04426+R01652); natural substrates
   ids: KEGG R08621
48. 3-(3'-Methylthio)propylmalic acid + NAD+ <=> 2-Oxo-6-methylthiohexanoic acid + CO2 + NADH + H+
   enzyme:  (EC 1.1.1); 3-isopropylmalate dehydrogenase (EC 1.1.1.85) [Saccharomyces cerevisiae S288C LEU2; Escherichia coli K-12 leuB; Arabidopsis thaliana IMDH1, IMDH2, IMDH3; Bacillus subtilis subsp. subtilis str. 168 leuB]
   note: two-step reaction (similar to R10052, R04426+R01652); natural substrates
   ids: KEGG R08625; MetaCyc RXNQT-4165
49. 3-(4'-Methylthio)butylmalic acid + NAD+ <=> 2-Oxo-7-methylthioheptanoic acid + CO2 + NADH + H+
   enzyme:  (EC 1.1.1); 3-isopropylmalate dehydrogenase (EC 1.1.1.85) [Saccharomyces cerevisiae S288C LEU2; Escherichia coli K-12 leuB; Arabidopsis thaliana IMDH1, IMDH2, IMDH3; Bacillus subtilis subsp. subtilis str. 168 leuB]
   note: two-step reaction (similar to R10052, R04426+R01652); natural substrates
   ids: KEGG R08629; MetaCyc RXNQT-4168
50. 3-(5'-Methylthio)pentylmalic acid + NAD+ <=> 2-Oxo-8-methylthiooctanoic acid + CO2 + NADH + H+
   enzyme:  (EC 1.1.1); 3-isopropylmalate dehydrogenase (EC 1.1.1.85) [Saccharomyces cerevisiae S288C LEU2; Escherichia coli K-12 leuB; Arabidopsis thaliana IMDH1, IMDH2, IMDH3; Bacillus subtilis subsp. subtilis str. 168 leuB]
   note: two-step reaction (similar to R10052, R04426+R01652); natural substrates
   ids: KEGG R08636; MetaCyc RXNQT-4171
51. 3-(6'-Methylthio)hexylmalic acid + NAD+ <=> 2-Oxo-9-methylthiononanoic acid + CO2 + NADH + H+
   enzyme:  (EC 1.1.1); 3-isopropylmalate dehydrogenase (EC 1.1.1.85) [Saccharomyces cerevisiae S288C LEU2; Escherichia coli K-12 leuB; Arabidopsis thaliana IMDH1, IMDH2, IMDH3; Bacillus subtilis subsp. subtilis str. 168 leuB]
   note: two-step reaction (similar to R10052, R04426+R01652); natural substrates
   ids: KEGG R08642; MetaCyc RXNQT-4174
52. 3-(7'-Methylthio)heptylmalic acid + NAD+ <=> 2-Oxo-10-methylthiodecanoic acid + CO2 + NADH + H+
   enzyme:  (EC 1.1.1); 3-isopropylmalate dehydrogenase (EC 1.1.1.85) [Saccharomyces cerevisiae S288C LEU2; Escherichia coli K-12 leuB; Arabidopsis thaliana IMDH1, IMDH2, IMDH3; Bacillus subtilis subsp. subtilis str. 168 leuB]
   note: two-step reaction (similar to R10052, R04426+R01652); natural substrates
   ids: KEGG R08646; MetaCyc RXNQT-4178
53. S-(Indolylmethylthiohydroximoyl)-L-cysteine + H2O <=> Indolylmethylthiohydroximate + Pyruvate + Ammonia
   enzyme:  (EC 4.4.1); cysteine-S-conjugate beta-lyase (EC 4.4.1.13) [Homo sapiens KYAT1, KYAT3; Mus musculus Kyat1, Kyat3; Saccharomyces cerevisiae S288C IRC7, STR3; Escherichia coli K-12 malY, metC; Arabidopsis thaliana At3g57050; Bacillus subtilis subsp. subtilis str. 168 patB, metC]
   note: natural substrates
   ids: KEGG R08170; MetaCyc RXN-19586
54. S-(4-Methylthiobutylthiohydroximoyl)-L-cysteine + H2O <=> 4-Methylthiobutylthiohydroximate + Pyruvate + Ammonia
   enzyme:  (EC 4.4.1); cysteine-S-conjugate beta-lyase (EC 4.4.1.13) [Homo sapiens KYAT1, KYAT3; Mus musculus Kyat1, Kyat3; Saccharomyces cerevisiae S288C IRC7, STR3; Escherichia coli K-12 malY, metC; Arabidopsis thaliana At3g57050; Bacillus subtilis subsp. subtilis str. 168 patB, metC]
   note: natural substrates
   ids: KEGG R08667; MetaCyc RXN-8052
Gene names in square brackets are Swiss-Prot proteins with that EC number.

Pathway: Glucosinolate biosynthesis (KEGG pathway; reactions matched in BKMS-react)